Pathway: L-threonine biosynthesis
Organism: Methylorubrum populi (strain ATCC BAA-705 / NCIMB 13946 / BJ001) (Methylobacterium populi)

Class: Amino-acid biosynthesis

Sub-pathway: L-threonine from L-aspartate
Step 4 of 5: Homoserine kinase, gene thrB (Mpop_2622), UniProt B1ZC86, EC 2.7.1.39
  L-homoserine + ATP = O-phospho-L-homoserine + ADP + H(+) [RHEA:13985]
  Evidence for the pathway: by sequence model
